 Tetracenomycin polyketide synthesis O-methyltransferase TcmP (Tetracenomycin polyketide synthesis O-methyltransferase TcmP, tcmP, UniProt A0A089XD56)

Organism: not recorded
EC: 2.1.1.-

Reactions catalysed
Tetracenomycin E + S-Adenosylmethionine <=> Tetracenomycin A2 + S-Adenosylhomocysteine
Tetracenomycin B3 + S-Adenosylmethionine <=> S-Adenosylhomocysteine + Tetracenomycin B2